MNXR203635: reaction in the MetaNetX namespace

Reaction: 2 reduced [NADPH--hemoprotein reductase] (MNXM1090405) + 2alpha-hydroxyismotiol-19-one (MNXM1412225) + O2 (MNXM735438) = 2 oxidized [NADPH--hemoprotein reductase] (MNXM1090406) + 2-deacetyl,3-deglucopyranosyl-fuscoatroside (MNXM1412226) + H2O (WATER)
Not balanced or not checked.
Compounds:
- reduced [NADPH--hemoprotein reductase] (MNXM1090405; rheaG:11964)
- 2alpha-hydroxyismotiol-19-one (MNXM1412225; chebi:232483), C30H48O3, charge 0, SMILES CC(C)[C@H]1CC(=O)[C@@H]2[C@]1(C)CC[C@]1(C)C3=C(CC[C@@]21C)[C@@]1(C)C[C@@H](O)[C@H](O)C(C)(C)[C@@H]1CC3
- O2 (MNXM735438; chebi:15379), O2, charge 0, SMILES O=O
- oxidized [NADPH--hemoprotein reductase] (MNXM1090406; rheaG:11965)
- 2-deacetyl,3-deglucopyranosyl-fuscoatroside (MNXM1412226; chebi:232484), C30H49O4, charge -1, SMILES CC(C)[C@@H](C)[C@@]1(C)CC[C@]2(C)C3=C(CC[C@@]2(C)[C@@H]1C(=O)[O-])[C@@]1(C)C[C@@H](O)[C@H](O)C(C)(C)[C@@H]1CC3
- H2O (WATER; mnx:WATER), H2O, charge 0, SMILES [H]O[H]

The same reaction in each source database:
- Rhea 82771: 2alpha-hydroxyismotiol-19-one + 2 reduced [NADPH--hemoprotein reductase] + O2 = 2-deacetyl,3-deglucopyranosyl-fuscoatroside + 2 oxidized [NADPH--hemoprotein reductase] + H2O + 3 H(+)
